1-oleoyl-2-acetylglycerol
Mus musculus, Comparative Toxicogenomics Database, MeSH C038237

1-oleoyl-2-acetylglycerol results in increased activity of protein:
- Trpc3, Trpc6 (PMID 18316702)
- Trpa1 (PMID 15046718)

Interactions in context:
- 1-oleoyl-2-acetylglycerol promotes the reaction [[Carbachol results in increased activity of CHRM1 protein] which results in increased abundance of Calcium] (PMID 18316702)
- Ruthenium Red inhibits the reaction [1-oleoyl-2-acetylglycerol results in increased activity of TRPA1 protein] (PMID 15046718)
- ethyl-1-(4-(2*3*3-trichloroacrylamide)phenyl)-5-(trifluoromethyl)-1H-pyrazole-4-carboxylate inhibits the reaction [1-oleoyl-2-acetylglycerol results in increased activity of TRPC3 protein] (PMID 19289841)
- TRPC6 protein affects the susceptibility to 1-oleoyl-2-acetylglycerol (PMID 22031853)

Effects on cell and tissue processes:
- [1-oleoyl-2-acetylglycerol results in increased activity of TRPC3 protein] which affects cellular calcium ion homeostasis, in HEK293 Cells (PMID 19289841)
- [[1-oleoyl-2-acetylglycerol results in increased activity of TRPC3 protein] which affects cellular calcium ion homeostasis] which results in increased abundance of Calcium, in HEK293 Cells, Intracellular Space (PMID 19289841)
- ethyl-1-(4-(2*3*3-trichloroacrylamide)phenyl)-5-(trifluoromethyl)-1H-pyrazole-4-carboxylate inhibits the reaction [[[1-oleoyl-2-acetylglycerol results in increased activity of TRPC3 protein] which affects cellular calcium ion homeostasis] which results in increased abundance of Calcium], in HEK293 Cells, Intracellular Space (PMID 19289841)
- [1-oleoyl-2-acetylglycerol results in increased activity of TRPC3 protein] which affects channel activity, in HEK293 Cells (PMID 19289841)
- [1-oleoyl-2-acetylglycerol results in increased activity of TRPC6 protein] which affects channel activity, in HEK293 Cells (PMID 19289841)
- ethyl-1-(4-(2*3*3-trichloroacrylamide)phenyl)-5-(trifluoromethyl)-1H-pyrazole-4-carboxylate inhibits the reaction [[1-oleoyl-2-acetylglycerol results in increased activity of TRPC3 protein] which affects channel activity], in HEK293 Cells (PMID 19289841)
- [1-oleoyl-2-acetylglycerol co-treated with Oxygen deficiency] results in increased muscle contraction, in Pulmonary Artery (PMID 30831131)
- fasudil inhibits the reaction [[1-oleoyl-2-acetylglycerol co-treated with Oxygen deficiency] results in increased muscle contraction], in Pulmonary Artery (PMID 30831131)
- Y 27632 inhibits the reaction [[1-oleoyl-2-acetylglycerol co-treated with Oxygen deficiency] results in increased muscle contraction], in Pulmonary Artery (PMID 30831131)
